A lipid-related gene of Rattus norvegicus (LIPID MAPS Proteome Database).

EC Number: 2.3.1.41
Catalytic Activity: Acyl-[acyl-carrier-protein] + malonyl-[acyl- carrier-protein] = 3-oxoacyl-[acyl-carrier-protein] + CO(2) + [acyl-carrier-protein]
Function: May play a role in the biosynthesis of lipoic acid as well as longer chain fatty acids required for optimal mitochondrial function
Pathway: Lipid metabolism; fatty acid biosynthesis
Similarity: Belongs to the beta-ketoacyl-ACP synthases family
Subcellular Location: Mitochondrion .
KEGG pathways: Biotin metabolism; Fatty acid biosynthesis; Fatty acid biosynthesis, elongation; Fatty acid metabolism; Metabolic pathways
GO function: 3-oxoacyl-[acyl-carrier-protein] synthase activity (IEA)
GO process: acyl-CoA metabolic process (IEA); medium-chain fatty acid biosynthetic process (IEA); short-chain fatty acid biosynthetic process (IEA)
GO component: mitochondrion (IEA)
Domains: 3-oxoacyl-[acyl-carrier-protein] synthase 2; Beta-ketoacyl synthase, C-terminal; Beta-ketoacyl synthase, N-terminal; Beta-ketoacyl synthase, active site; Thiolase-like; Thiolase-like, subgroup

Name of this entry: Oxsm, 3-oxoacyl-ACP synthase, mitochondrial (Rattus norvegicus).